SNORD4A (Homo sapiens): relations recorded in Comparative Toxicogenomics Database

SNORD4A is affected by (-)-epigallocatechin 3-gallate [PMID 22079256]; Resveratrol [PMID 23557933]; cisplatin [PMID 27392435]; potassium chromate [PMID 22079256].